# PLAGL1 (PLAG1 like zinc finger 1)

Organism: Homo sapiens
Source: OmniPath curated transcription factor targets

Targets, with the resources that list them (3):
- SDHB (succinate dehydrogenase complex iron sulfur subunit B): CollecTRI, DoRothEA, ExTRI, TRRUST; PMID 19423711
- ABCC6 (ATP binding cassette subfamily C member 6): CollecTRI, DoRothEA, DoRothEA-A, HTRI, HTRIdb, SIGNOR, TRRUST; PMID 18850323
- CDKN2A (cyclin dependent kinase inhibitor 2A): CollecTRI, DoRothEA, HTRI, HTRIdb; PMID 19340300
